Transcription factor: SHOX (SHOX homeobox)
Species: Homo sapiens
Database: CollecTRI
Content: signed transcription factor to target gene interactions collected from curated and text-mined resources

Activated targets (3):
- ACAN (aggrecan): ExTRI, TRRUST (sign from the factor's usual mode); PMID 21262861, 24421874
- FGFR3 (fibroblast growth factor receptor 3): TRRUST; PMID 21273290
- NPPB (natriuretic peptide B): ExTRI, SIGNOR, TRRUST; PMID 17881654, 24421874
